Target: HGH1
Organism: Homo sapiens
Identifier: Q9BTY7
Protein name: Co-chaperone protein HGH1 homolog

Regulation collected from pathway and interaction resources:
Binding partners, no direction known: APOM [HPRD, SPIKE; PMID 16169070, 17145710]; ATG2A [SPIKE; PMID 20562859]; GTF3C1 [HPRD, SPIKE; PMID 16169070, 17145710]; MED31 [HPRD, SPIKE; PMID 16169070, 17145710]; POLA2 [HPRD, SPIKE; PMID 16169070, 17145710]; PTN [HPRD, SPIKE; PMID 16169070, 17145710]; RPA1 [HPRD, SPIKE; PMID 16169070, 17145710]; TRIT1 [HPRD, SPIKE; PMID 16169070, 17145710]; TTC4 [HINT, IntAct; PMID 33961781]

Intercellular roles and location: intracellular